MNXR102985: Phospholipase A1 (phosphatidylglycerol, n-C16:1) (periplasm)

Reaction: (9Z)-hexadecenoate + 2-Acyl-sn-glycero-3-phosphoglycerol (n-C16:1) = Phosphatidylglycerol (dihexadec-9-enoyl, n-C16:1) + H2O
Not balanced or not checked.
Compounds:
- (9Z)-hexadecenoate (MNXM1107900; chebi:32372), C16H29O2, charge -1, SMILES CCCCCC/C=C\CCCCCCCC(=O)[O-]
- 2-Acyl-sn-glycero-3-phosphoglycerol (n-C16:1) (MNXM3453; biggM:2agpg161)
- Phosphatidylglycerol (dihexadec-9-enoyl, n-C16:1) (MNXM739991; biggM:pg161), C38H70O10P, charge -1, SMILES CCCCCCC=CCCCCCCCC(=O)OCC(COP(=O)([O-])OCC(O)CO)OC(=O)CCCCCCCC=CCCCCCC
- H2O (WATER; mnx:WATER), H2O, charge 0, SMILES [H]O[H]

The same reaction in each source database:
- BiGG PLIPA1G161pp (Phospholipase A1 (phosphatidylglycerol, n-C16:1) (periplasm)): 2-Acyl-sn-glycero-3-phosphoglycerol (n-C16:1) + H+ + Hexadecenoate (n-C16:1) = H2O H2O + Phosphatidylglycerol (dihexadec-9-enoyl, n-C16:1)
